Pathway figure: Pharmacological Mechanism of Shen Huang Chong Ji for Treating Alzheimer's Disease Based on Network Pharmacology and Experimental Validation
Paper: Pharmacological Mechanism of Shen Huang Chong Ji for Treating Alzheimer's Disease Based on Network Pharmacology and Experimental Validation. Lei Tang, et al. Evid Based Complement Alternat Med. 2022;2022:9243348. PMC9155915, F7
Possible Homo sapiens genes, matched automatically to the figure's text: PAM, BCR, CD19, GRB2, RAC1, TSC2, MTOR, RHEB, BAD, GAL, EIF4E, CYC1
Possible Mus musculus genes, matched automatically to the figure's text: Pam, Bcr, Cd19, Grb2, Ins1, Rac1, ras, Tcl1, Tsc2, Mtor, Rheb, Bad, Gal, Eif4e, Parb, Cycl, Cyc1

Caption: Map of the PI3K/AKT signaling pathway, with SHCJ-AD-related genes represented as red nodes.
